pisosterol
Homo sapiens, Comparative Toxicogenomics Database, MeSH C522992

Interactions in context:
- MYC gene mutant form results in increased susceptibility to pisosterol (PMID 21061448)
